Organism: Clostridium beijerincki NCIMB 8052
Source: RegPrecise 3
Regulator type: RNA regulatory element
Size: 6 genes in 4 operons
Method: comparative genomics reconstruction; positions are relative to the first gene's start codon

Regulated operons:
- pbuX-xpt. Element: AACAGTTCATACAAA... at -245 (score 69.5). Genes: pbuX (Cbei_2426): Uracil-xanthine permease; xpt (Cbei_2427): Xanthine phosphoribosyltransferase (EC 2.4.2.22).
- COG2509. Element: AAAAGTTAATAATAT... at -130 (score 65.4). Genes: COG2509 (Cbei_1910): NAD(FAD)-utilizing dehydrogenase.
- pbuO. Element: ATATAAATAATGAAA... at -325 (score 84.8). Genes: pbuO (Cbei_4067): xanthine/uracil permease family protein.
- guaB-guaA. Element: ATATAGCACATTTGA... at -244 (score 65.7). Genes: guaB (Cbei_0331): Inosine-5'-monophosphate dehydrogenase (EC 1.1.1.205); guaA (Cbei_0332): GMP synthase [glutamine-hydrolyzing] (EC 6.3.5.2).

Regulon: Purine regulon
Biological process: Purine metabolism
Effector: Adenine; Guanine
Regulator family: RF00167
Regulog: Purine - Clostridiaceae
